manganese(III)-tetrakis(4-benzoic acid)porphyrin
Rattus norvegicus, Comparative Toxicogenomics Database, MeSH C097284

Manganese(III)-tetrakis(4-benzoic acid)porphyrin results in decreased expression of mRNA:
- Il1b, Tnf (PMID 22955229)

Manganese(III)-tetrakis(4-benzoic acid)porphyrin affects the expression of mRNA:
- Hmox1 (PMID 22643931)

Manganese(III)-tetrakis(4-benzoic acid)porphyrin results in increased expression of protein:
- Tp53 (PMID 12384474)

Interactions in context:
- manganese(III)-tetrakis(4-benzoic acid)porphyrin inhibits the reaction [[Glucose co-treated with Oxygen] affects the activity of ACO2 protein] (PMID 11520895)
- manganese(III)-tetrakis(4-benzoic acid)porphyrin inhibits the reaction [Kainic Acid results in decreased activity of ACO2 protein] (PMID 11520895)
- manganese(III)-tetrakis(4-benzoic acid)porphyrin inhibits the reaction [Glucose results in increased expression of AGT mRNA] (PMID 12130563)
- manganese(III)-tetrakis(4-benzoic acid)porphyrin inhibits the reaction [Glucose results in increased expression of AGT protein] (PMID 12130563)
- manganese(III)-tetrakis(4-benzoic acid)porphyrin inhibits the reaction [Oxidopamine results in increased activity of CASP3 protein] (PMID 21846476)
- manganese(III)-tetrakis(4-benzoic acid)porphyrin inhibits the reaction [Sodium Chloride results in increased expression of CLDN4 mRNA] (PMID 23816505)
- manganese(III)-tetrakis(4-benzoic acid)porphyrin inhibits the reaction [Sodium Chloride results in increased expression of CLDN4 protein] (PMID 23816505)
- manganese(III)-tetrakis(4-benzoic acid)porphyrin inhibits the reaction [Dieldrin affects the localization of CYCS protein] (PMID 12831855)
- manganese(III)-tetrakis(4-benzoic acid)porphyrin inhibits the reaction [Glucose results in decreased expression of GNAI2 protein] (PMID 18441196)
- manganese(III)-tetrakis(4-benzoic acid)porphyrin inhibits the reaction [Peroxynitrous Acid results in decreased expression of GNAI2 protein] (PMID 18055527)
- manganese(III)-tetrakis(4-benzoic acid)porphyrin inhibits the reaction [S-Nitroso-N-Acetylpenicillamine results in decreased expression of GNAI2 protein] (PMID 16962941)
- manganese(III)-tetrakis(4-benzoic acid)porphyrin inhibits the reaction [Glucose results in decreased expression of GNAI3 protein] (PMID 18441196)
- manganese(III)-tetrakis(4-benzoic acid)porphyrin inhibits the reaction [Peroxynitrous Acid results in decreased expression of GNAI3 protein] (PMID 18055527)
- manganese(III)-tetrakis(4-benzoic acid)porphyrin inhibits the reaction [S-Nitroso-N-Acetylpenicillamine results in decreased expression of GNAI3 protein] (PMID 16962941)
- manganese(III)-tetrakis(4-benzoic acid)porphyrin inhibits the reaction [[Oxygen deficiency co-treated with Blood Glucose deficiency] results in increased expression of HMGB1 protein] (PMID 21113057)
- manganese(III)-tetrakis(4-benzoic acid)porphyrin affects the reaction [Glucose affects the expression of HMOX1 mRNA] (PMID 22643931)
- manganese(III)-tetrakis(4-benzoic acid)porphyrin affects the reaction [Glucose affects the expression of INS1 mRNA] (PMID 22643931)
- manganese(III)-tetrakis(4-benzoic acid)porphyrin affects the reaction [Glucose affects the secretion of INS1 protein] (PMID 22643931)
- manganese(III)-tetrakis(4-benzoic acid)porphyrin inhibits the reaction [Doxorubicin results in increased phosphorylation of MAPK1 protein] (PMID 17384286)
- manganese(III)-tetrakis(4-benzoic acid)porphyrin inhibits the reaction [Doxorubicin results in increased phosphorylation of MAPK3 protein] (PMID 17384286)
- manganese(III)-tetrakis(4-benzoic acid)porphyrin inhibits the reaction [Carrageenan results in increased activity of MPO protein] (PMID 9890637)
- manganese(III)-tetrakis(4-benzoic acid)porphyrin affects the reaction [Glucose affects the expression of MT1A mRNA] (PMID 22643931)
- manganese(III)-tetrakis(4-benzoic acid)porphyrin affects the reaction [Glucose affects the expression of MYC mRNA] (PMID 22643931)
- manganese(III)-tetrakis(4-benzoic acid)porphyrin inhibits the reaction [Phenylephrine results in increased expression of NPPA protein] (PMID 25449040)
- manganese(III)-tetrakis(4-benzoic acid)porphyrin inhibits the reaction [Phenylephrine results in increased phosphorylation of PPP1R12A protein] (PMID 25449040)
- manganese(III)-tetrakis(4-benzoic acid)porphyrin inhibits the reaction [Glucose results in decreased expression of PRKG1 protein] (PMID 17320767)
- manganese(III)-tetrakis(4-benzoic acid)porphyrin inhibits the reaction [Manganese results in increased expression of SLC12A2 protein] (PMID 25817889)
- manganese(III)-tetrakis(4-benzoic acid)porphyrin inhibits the reaction [Manganese results in increased oxidation of SLC12A2 protein] (PMID 25817889)
- manganese(III)-tetrakis(4-benzoic acid)porphyrin inhibits the reaction [TNF protein results in decreased export of Potassium] (PMID 17337591)
- manganese(III)-tetrakis(4-benzoic acid)porphyrin inhibits the reaction [[TXNRD1 protein co-treated with NADP] results in increased abundance of Superoxides] (PMID 20457604)

Effects on cell and tissue processes:
- manganese(III)-tetrakis(4-benzoic acid)porphyrin affects the reaction [Glucose affects apoptotic DNA fragmentation], in Pancreas, Islets of Langerhans, Cells, Cultured (PMID 22643931)
- manganese(III)-tetrakis(4-benzoic acid)porphyrin inhibits the reaction [1-Methyl-4-phenylpyridinium results in increased cell death], in PC12 Cells (PMID 16310184, 19135049)
- manganese(III)-tetrakis(4-benzoic acid)porphyrin inhibits the reaction [linsidomine inhibits the reaction [benzyloxycarbonylleucyl-leucyl-leucine aldehyde results in increased cell death]], in PC12 Cells (PMID 15725397)
- manganese(III)-tetrakis(4-benzoic acid)porphyrin inhibits the reaction [Oxidopamine results in increased cell death], in Embryonic Structures, Neurons, Cells, Cultured (PMID 12686375)
- manganese(III)-tetrakis(4-benzoic acid)porphyrin inhibits the reaction [Estradiol results in increased cellular nitrogen compound metabolic process], in Spermatogonia, Spermatocytes, Spermatids, Cells, Cultured (PMID 15545282)
- manganese(III)-tetrakis(4-benzoic acid)porphyrin inhibits the reaction [[Estradiol results in increased cellular nitrogen compound metabolic process] which results in increased abundance of Nitrites], in Spermatogonia, Spermatocytes, Spermatids, Cells, Cultured (PMID 15545282)
- manganese(III)-tetrakis(4-benzoic acid)porphyrin results in increased detoxification of hydrogen peroxide (PMID 23452429)
- [manganese(III)-tetrakis(4-benzoic acid)porphyrin results in increased detoxification of hydrogen peroxide] which results in decreased abundance of Hydrogen Peroxide (PMID 23452429)
- manganese(III)-tetrakis(4-benzoic acid)porphyrin inhibits the reaction [AGT protein modified form results in increased inorganic cation import across plasma membrane], in Kidney, Podocytes, Cells, Cultured (PMID 24037962)
- manganese(III)-tetrakis(4-benzoic acid)porphyrin results in decreased lipid oxidation, in Liver (PMID 22955229)
- [manganese(III)-tetrakis(4-benzoic acid)porphyrin results in decreased lipid oxidation] which results in decreased abundance of Malondialdehyde, in Liver (PMID 22955229)
- manganese(III)-tetrakis(4-benzoic acid)porphyrin results in increased liver regeneration, in Serum (PMID 22955229)
- manganese(III)-tetrakis(4-benzoic acid)porphyrin results in decreased membrane lipid catabolic process, in Spinal Cord, Neurons (PMID 17184187, 23452429)
- [manganese(III)-tetrakis(4-benzoic acid)porphyrin results in decreased membrane lipid catabolic process] which results in decreased abundance of 4-hydroxy-2-nonenal, in Spinal Cord, Neurons (PMID 17184187, 23452429)
- manganese(III)-tetrakis(4-benzoic acid)porphyrin inhibits the reaction [Carrageenan affects NAD metabolic process], in Pleura, Macrophages (PMID 9890637)
- manganese(III)-tetrakis(4-benzoic acid)porphyrin inhibits the reaction [[Carrageenan affects NAD metabolic process] which results in decreased abundance of NAD], in Pleura, Macrophages (PMID 9890637)
- manganese(III)-tetrakis(4-benzoic acid)porphyrin inhibits the reaction [linsidomine results in increased negative regulation of cytosolic calcium ion concentration], in Cerebellar Cortex, Interneurons, Cells, Cultured (PMID 15686499)
- manganese(III)-tetrakis(4-benzoic acid)porphyrin inhibits the reaction [Mevinphos affects nervous system process involved in regulation of systemic arterial blood pressure], in Cardiovascular System (PMID 15617736)
- manganese(III)-tetrakis(4-benzoic acid)porphyrin inhibits the reaction [2,2'-(hydroxynitrosohydrazono)bis-ethanamine results in increased nuclear fragmentation involved in apoptotic nuclear change], in Heart, Fibroblasts, Cells, Cultured, Cell Nucleus (PMID 12384474)
- manganese(III)-tetrakis(4-benzoic acid)porphyrin inhibits the reaction [Peroxynitrous Acid results in increased nuclear fragmentation involved in apoptotic nuclear change], in Heart, Fibroblasts, Cells, Cultured, Cell Nucleus (PMID 12384474)
- manganese(III)-tetrakis(4-benzoic acid)porphyrin inhibits the reaction [Carrageenan results in increased peptidyl-tyrosine modification], in Lung (PMID 9890637)
- manganese(III)-tetrakis(4-benzoic acid)porphyrin inhibits the reaction [Mevinphos promotes the reaction [Peroxynitrous Acid results in increased peptidyl-tyrosine modification]], in Medulla Oblongata (PMID 15617736)
- manganese(III)-tetrakis(4-benzoic acid)porphyrin results in decreased peptidyl-tyrosine modification, in Spinal Cord, Neurons (PMID 17184187, 23452429)
- manganese(III)-tetrakis(4-benzoic acid)porphyrin inhibits the reaction [2,2'-(hydroxynitrosohydrazono)bis-ethanamine results in increased positive regulation of apoptotic process], in Heart, Fibroblasts, Cells, Cultured (PMID 12384474)
- manganese(III)-tetrakis(4-benzoic acid)porphyrin inhibits the reaction [Peroxynitrous Acid results in increased positive regulation of apoptotic process], in Heart, Fibroblasts, Cells, Cultured (PMID 12384474)
- manganese(III)-tetrakis(4-benzoic acid)porphyrin results in decreased positive regulation of apoptotic process, in Liver (PMID 22955229)
- manganese(III)-tetrakis(4-benzoic acid)porphyrin inhibits the reaction [APP protein modified form results in increased positive regulation of cell death], in Brain, Endothelial Cells, Cell Line (PMID 9682018)
- manganese(III)-tetrakis(4-benzoic acid)porphyrin inhibits the reaction [Estradiol results in increased positive regulation of cell death], in Spermatogonia, Spermatocytes, Spermatids, Cells, Cultured (PMID 15545282)
- manganese(III)-tetrakis(4-benzoic acid)porphyrin inhibits the reaction [Carrageenan results in decreased positive regulation of cellular respiration], in Pleura, Macrophages, Mitochondria (PMID 9890637)
- manganese(III)-tetrakis(4-benzoic acid)porphyrin inhibits the reaction [linsidomine results in increased positive regulation of cytosolic calcium ion concentration], in Cerebellar Cortex, Interneurons, Cells, Cultured (PMID 15686499)
- manganese(III)-tetrakis(4-benzoic acid)porphyrin inhibits the reaction [Carrageenan results in increased positive regulation of granulocyte chemotaxis], in Pleural Cavity (PMID 9890637)
- manganese(III)-tetrakis(4-benzoic acid)porphyrin promotes the reaction [Antigens results in increased positive regulation of hydrogen peroxide biosynthetic process], in Basophils, Cell Line, Tumor (PMID 19467708)
- manganese(III)-tetrakis(4-benzoic acid)porphyrin results in decreased positive regulation of hydrogen peroxide biosynthetic process, in Spinal Cord (PMID 23452429)
- manganese(III)-tetrakis(4-benzoic acid)porphyrin inhibits the reaction [spermine nitric oxide complex results in increased positive regulation of mitochondrial depolarization], in Myocytes, Cardiac, Cells, Cultured (PMID 22226756)
- manganese(III)-tetrakis(4-benzoic acid)porphyrin inhibits the reaction [spermine nitric oxide complex results in increased positive regulation of mitochondrial membrane permeability], in Myocytes, Cardiac, Cells, Cultured (PMID 22226756)
- manganese(III)-tetrakis(4-benzoic acid)porphyrin inhibits the reaction [Estradiol results in increased positive regulation of mitochondrial membrane potential], in Spermatogonia, Spermatocytes, Spermatids, Cells, Cultured (PMID 15545282)
- manganese(III)-tetrakis(4-benzoic acid)porphyrin inhibits the reaction [[[Xanthine co-treated with XDH protein] co-treated with S-Nitroso-N-Acetylpenicillamine] results in increased positive regulation of mitochondrial membrane potential], in Spermatogonia, Spermatocytes, Spermatids, Cells, Cultured (PMID 15545282)
- manganese(III)-tetrakis(4-benzoic acid)porphyrin results in decreased positive regulation of NF-kappaB transcription factor activity, in Liver (PMID 22955229)
- [manganese(III)-tetrakis(4-benzoic acid)porphyrin results in decreased positive regulation of NF-kappaB transcription factor activity] which results in decreased activity of RELA protein, in Liver (PMID 22955229)
- manganese(III)-tetrakis(4-benzoic acid)porphyrin results in decreased positive regulation of oxidative stress-induced neuron death, in Spinal Cord, Neurons (PMID 17184187)
- manganese(III)-tetrakis(4-benzoic acid)porphyrin results in decreased positive regulation of p38MAPK cascade, in Liver (PMID 22955229)
- manganese(III)-tetrakis(4-benzoic acid)porphyrin results in decreased positive regulation of protein import into nucleus, in Liver (PMID 22955229)
- [manganese(III)-tetrakis(4-benzoic acid)porphyrin results in decreased positive regulation of protein import into nucleus] which affects the localization of JUN protein, in Liver (PMID 22955229)
- manganese(III)-tetrakis(4-benzoic acid)porphyrin inhibits the reaction [Carrageenan results in increased positive regulation of reactive oxygen species biosynthetic process], in Pleura, Macrophages (PMID 9890637)
- manganese(III)-tetrakis(4-benzoic acid)porphyrin inhibits the reaction [[Carrageenan results in increased positive regulation of reactive oxygen species biosynthetic process] which results in increased abundance of Peroxynitrous Acid], in Pleura, Macrophages (PMID 9890637)
- manganese(III)-tetrakis(4-benzoic acid)porphyrin inhibits the reaction [Phenylephrine results in increased positive regulation of reactive oxygen species biosynthetic process], in Aorta, Thoracic, Muscle, Smooth, Vascular, Cells, Cultured (PMID 14656924)
- manganese(III)-tetrakis(4-benzoic acid)porphyrin inhibits the reaction [Thapsigargin results in increased positive regulation of store-operated calcium channel activity], in Basophils, Cell Line, Tumor (PMID 19467708)
- manganese(III)-tetrakis(4-benzoic acid)porphyrin inhibits the reaction [Antigens results in increased positive regulation of superoxide anion generation], in Basophils, Cell Line, Tumor (PMID 19467708)
- manganese(III)-tetrakis(4-benzoic acid)porphyrin results in decreased positive regulation of superoxide anion generation, in Spinal Cord (PMID 23452429)
- manganese(III)-tetrakis(4-benzoic acid)porphyrin results in increased positive regulation of superoxide dismutase activity, in Serum (PMID 22955229)
- manganese(III)-tetrakis(4-benzoic acid)porphyrin inhibits the reaction [Nitroprusside results in increased protein oxidation], in Muscle, Smooth, Vascular, Cells, Cultured (PMID 16962941)
- manganese(III)-tetrakis(4-benzoic acid)porphyrin inhibits the reaction [Peroxynitrous Acid results in increased protein oxidation], in Muscle, Smooth, Vascular, Cells, Cultured (PMID 16962941)
- manganese(III)-tetrakis(4-benzoic acid)porphyrin inhibits the reaction [S-Nitroso-N-Acetylpenicillamine results in increased protein oxidation], in Muscle, Smooth, Vascular, Cells, Cultured (PMID 16962941)
- manganese(III)-tetrakis(4-benzoic acid)porphyrin inhibits the reaction [Phenylephrine results in increased reactive oxygen species biosynthetic process], in Myocytes, Cardiac, Cells, Cultured (PMID 25449040)
- manganese(III)-tetrakis(4-benzoic acid)porphyrin inhibits the reaction [Manganese affects regulation of cell size], in Astrocytes, Cells, Cultured (PMID 25817889)
- manganese(III)-tetrakis(4-benzoic acid)porphyrin results in increased removal of superoxide radicals (PMID 23452429)
